Reaction: CMP-N-acetyl-beta-neuraminate (MNXM1103953) + 2 Ferrocytochrome b5 (MNXM726616) + O2 (MNXM735438) = CMP-N-glycoloyl-beta-neuraminate (MNXM1104124) + 2 Ferricytochrome b5 (MNXM726598) + H2O (WATER)
Not balanced or not checked.
Compounds:
- CMP-N-acetyl-beta-neuraminate (MNXM1103953; chebi:57812), C20H29N4O16P, charge -2, SMILES CC(=O)N[C@H]1[C@H]([C@H](O)[C@H](O)CO)O[C@](OP(=O)([O-])OC[C@H]2O[C@@H](N3C=CC(N)=NC3=O)[C@H](O)[C@@H]2O)(C(=O)[O-])C[C@@H]1O
- Ferrocytochrome b5 (MNXM726616; keggC:C00999)
- O2 (MNXM735438; chebi:15379), O2, charge 0, SMILES O=O
- CMP-N-glycoloyl-beta-neuraminate (MNXM1104124; chebi:58376), C20H29N4O17P, charge -2, SMILES NC1=NC(=O)N([C@@H]2O[C@H](COP(=O)([O-])O[C@@]3(C(=O)[O-])C[C@H](O)[C@@H](NC(=O)CO)[C@H]([C@H](O)[C@H](O)CO)O3)[C@@H](O)[C@H]2O)C=C1
- Ferricytochrome b5 (MNXM726598; keggC:C00996)
- H2O (WATER; mnx:WATER), H2O, charge 0, SMILES [H]O[H]

The same reaction in each source database:
- KEGG: CMP-N-acetylneuraminate + 2 Ferrocytochrome b5 + Oxygen + 2 H+ <=> CMP-N-glycoloylneuraminate + 2 Ferricytochrome b5 + H2O

Names: CMP-N-acetylneuraminate,ferrocytochrome-b5:oxygen oxidoreductase (N-acetyl-hydroxylating); CMP-N-acetylneuraminate monooxygenase
EC numbers: 1.14.18.2 (CMP-N-acetylneuraminate monooxygenase)
Source identifiers: KEGG R01115
MetaNetX MNXR147158
